Curated chemical-gene interactions, Comparative Toxicogenomics Database
Organism: organism not stated

Effects on cell and tissue processes:
- [the compound results in increased susceptibility to Cisplatin] which results in increased cell death, in Ovary (PMID 27616468)

Compound: tangeretin (MeSH C059006)
